# SIN3A
Type: protein
Organism: Homo sapiens
Identifier: Q96ST3
Protein name: Paired amphipathic helix protein Sin3a

Curated causal relations that act on it:
1. KLF10 (Krueppel-like factor 10) up-regulates the activity of SIN3A by binding.
  Evidence (PMID 11438660; Cricetulus griseus, CHO cell): detailed biochemical and functional analyses have demonstrated that the TIEG2 _-HRM domain interacts specifically with the PAH2 domain of mSin3A to repress transcription. our data suggest the presence of a conserved _-helical repression motif (_-HRM) in the TIEG and BTEB subfamilies of Sp1-like proteins that mediates transcriptional repression activity through interaction with the corepressor mSin3A.
2. KLF11 (Krueppel-like factor 11) up-regulates the activity of SIN3A by binding.
  Evidence (PMID 11438660; Cricetulus griseus, CHO cell): detailed biochemical and functional analyses have demonstrated that the TIEG2 _-HRM domain interacts specifically with the PAH2 domain of mSin3A to repress transcription. our data suggest the presence of a conserved _-helical repression motif (_-HRM) in the TIEG and BTEB subfamilies of Sp1-like proteins that mediates transcriptional repression activity through interaction with the corepressor mSin3A.
3. KLF13 (Krueppel-like factor 13) up-regulates the activity of SIN3A by binding.
  Evidence (PMID 11438660; Cricetulus griseus, CHO cell): detailed biochemical and functional analyses have demonstrated that the TIEG2 _-HRM domain interacts specifically with the PAH2 domain of mSin3A to repress transcription. our data suggest the presence of a conserved _-helical repression motif (_-HRM) in the TIEG and BTEB subfamilies of Sp1-like proteins that mediates transcriptional repression activity through interaction with the corepressor mSin3A.
4. KLF16 (Krueppel-like factor 16) up-regulates the activity of SIN3A by binding.
  Evidence (PMID 11438660; Cricetulus griseus, CHO cell): detailed biochemical and functional analyses have demonstrated that the TIEG2 _-HRM domain interacts specifically with the PAH2 domain of mSin3A to repress transcription. our data suggest the presence of a conserved _-helical repression motif (_-HRM) in the TIEG and BTEB subfamilies of Sp1-like proteins that mediates transcriptional repression activity through interaction with the corepressor mSin3A.
5. KLF9 (Krueppel-like factor 9) up-regulates the activity of SIN3A by binding.
  Evidence (PMID 11438660; Cricetulus griseus, CHO cell): detailed biochemical and functional analyses have demonstrated that the TIEG2 _-HRM domain interacts specifically with the PAH2 domain of mSin3A to repress transcription. our data suggest the presence of a conserved _-helical repression motif (_-HRM) in the TIEG and BTEB subfamilies of Sp1-like proteins that mediates transcriptional repression activity through interaction with the corepressor mSin3A.
6. NFX1 (Transcriptional repressor NF-X1) up-regulates the activity of SIN3A by binding.
  Evidence (PMID 18505829; Homo sapiens, HFK cell): we investigated the mechanism of NFX1-91 repression of the hTERT promoter and demonstrated that NFX1-91 interacts with the corepressor mSin3A/HDAC to maintain the deacetylated status at the hTERT promoter, thus providing a mechanism by which NFX1-91 represses hTERT expression.
7. PHF12 (PHD finger protein 12) up-regulates the activity of SIN3A by binding.
  Evidence (PMID 11390640; Homo sapiens, HEK-293 cell): Pf1 interacts with mSin3A in vivo. Gal4-Pf1 repressed activity of the reporter gene fivefold relative to Gal4 alone (Fig. (Fig.5A),5A), suggesting that DNA-bound Pf1 was capable of recruiting functional mSin3A complexes.
8. MiR-210 (microRNA) destabilizes SIN3A by post transcriptional regulation.
  Evidence (PMID 25481483; Homo sapiens, U-251MG cell): MiR-210 up-regulation inhibits proliferation and induces apoptosis in glioma cells by targeting SIN3A